Hydrogen sulfide biosynthesis in Mycobacterium sp. (strain MCS)

Class: Sulfur metabolism

Sub-pathway: sulfite from sulfate
Step 1 of 3: Sulfate adenylyltransferase subunit 2, gene cysD (Mmcs_3919), UniProt Q1B510, EC 2.7.7.4
  sulfate + ATP + H(+) = adenosine 5'-phosphosulfate + diphosphate [RHEA:18133]
  Function: With CysN forms the ATP sulfurylase (ATPS) that catalyzes the adenylation of sulfate producing adenosine 5'-phosphosulfate (APS) and diphosphate, the first enzymatic step in sulfur assimilation pathway. APS synthesis involves the formation of a high-energy phosphoric-sulfuric acid anhydride bond driven by GTP hydrolysis by CysN coupled to ATP hydrolysis by CysD.
  Evidence for the pathway: by sequence model
